Lipoprotein biosynthesis (diacylglyceryl transfer) in Tolumonas auensis (strain DSM 9187 / NBRC 110442 / TA 4)

Class: Protein modification

Member: Phosphatidylglycerol--prolipoprotein diacylglyceryl transferase, gene lgt (Tola_2945), UniProt C4LD03, EC 2.5.1.145
  L-cysteinyl-[prolipoprotein] + a 1,2-diacyl-sn-glycero-3-phospho-(1'-sn-glycerol) = an S-1,2-diacyl-sn-glyceryl-L-cysteinyl-[prolipoprotein] + sn-glycerol 1-phosphate + H(+) [RHEA:56712]
  Location: Cell inner membrane; Multi-pass membrane protein
  Function: Catalyzes the transfer of the diacylglyceryl group from phosphatidylglycerol to the sulfhydryl group of the N-terminal cysteine of a prolipoprotein, the first step in the formation of mature lipoproteins.
  Evidence for the pathway: by sequence model
